MNXR148087: (3S)-3,6-Diaminohexanoate 5,6-aminomutase

Reaction: (3S)-3,6-diaminohexanoate = (3R,5R)-3,5-diammoniohexanoate
Mass and charge balanced.
Compounds:
- (3S)-3,6-diaminohexanoate (MNXM1865; chebi:57434), C6H15N2O2, charge 1, SMILES [NH3+]CCC[C@H]([NH3+])CC(=O)[O-]
- (3R,5R)-3,5-diammoniohexanoate (MNXM731623; metacycM:CPD-7703), C6H15N2O2, charge 1, SMILES C[C@@H]([NH3+])C[C@@H]([NH3+])CC(=O)[O-]
EC numbers: 5.4.3.3 (lysine 5,6-aminomutase)

The same reaction in each source database:
- ModelSEED rxn02344 ((3S)-3,6-Diaminohexanoate 5,6-aminomutase; R03275): L-beta-Lysine = (3S,5S)-3,5-Diaminocaproate
